Synechococcus elongatus PCC 7942: enzymatic reactions outside pathways, EC 2.7

Source: SynelCyc

Reactions:
- a nucleoside triphosphate + a ribonucleic acid <=> diphosphate + a ribonucleic acid (EC 2.7.7.6; DNA-DIRECTED-RNA-POLYMERASE-RXN)
   enzyme: RNA polymerase, encoded by rpoC2 (SYNPCC7942_1524) + rpoZ (SYNPCC7942_1710) + rpoC1 (SYNPCC7942_1523) + rpoA (SYNPCC7942_2209) + rpoB (SYNPCC7942_1522) + rpoD1 (SYNPCC7942_0649), rpoC2 (SYNPCC7942_1524) + rpoZ (SYNPCC7942_1710) + rpoC1 (SYNPCC7942_1523) + rpoA (SYNPCC7942_2209) + rpoB (SYNPCC7942_1522) + sigF2 (SYNPCC7942_1784), rpoC2 (SYNPCC7942_1524) + rpoZ (SYNPCC7942_1710) + rpoC1 (SYNPCC7942_1523) + rpoA (SYNPCC7942_2209) + rpoB (SYNPCC7942_1522) + sigI (SYNPCC7942_2004), rpoC2 (SYNPCC7942_1524) + rpoZ (SYNPCC7942_1710) + rpoC1 (SYNPCC7942_1523) + rpoA (SYNPCC7942_2209) + rpoB (SYNPCC7942_1522) + sigF1 (SYNPCC7942_1510), rpoC2 (SYNPCC7942_1524) + rpoZ (SYNPCC7942_1710) + rpoC1 (SYNPCC7942_1523) + rpoA (SYNPCC7942_2209) + rpoB (SYNPCC7942_1522) + rpoD3 (SYNPCC7942_0672), rpoC2 (SYNPCC7942_1524) + rpoZ (SYNPCC7942_1710) + rpoC1 (SYNPCC7942_1523) + rpoA (SYNPCC7942_2209) + rpoB (SYNPCC7942_1522) + rpoD5 (SYNPCC7942_1849), rpoD2 (SYNPCC7942_1746) + rpoC2 (SYNPCC7942_1524) + rpoZ (SYNPCC7942_1710) + rpoC1 (SYNPCC7942_1523) + rpoA (SYNPCC7942_2209) + rpoB (SYNPCC7942_1522), rpoC2 (SYNPCC7942_1524) + rpoZ (SYNPCC7942_1710) + rpoC1 (SYNPCC7942_1523) + rpoA (SYNPCC7942_2209) + rpoB (SYNPCC7942_1522) + sigG (SYNPCC7942_1923), rpoC2 (SYNPCC7942_1524) + rpoZ (SYNPCC7942_1710) + rpoC1 (SYNPCC7942_1523) + rpoA (SYNPCC7942_2209) + rpoB (SYNPCC7942_1522) + rpoD6 (SYNPCC7942_1557), rpoC2 (SYNPCC7942_1524) + rpoZ (SYNPCC7942_1710) + rpoC1 (SYNPCC7942_1523) + rpoA (SYNPCC7942_2209) + rpoB (SYNPCC7942_1522) + rpoD4 (SYNPCC7942_0569)
- pyruvate + dATP <=> phosphoenolpyruvate + dADP + H+ (EC 2.7.1.40; RXN-14192)
   enzyme: pyruvate kinase, encoded by pyk (SYNPCC7942_0098)
- selenate + ATP + 2 H+ <=> adenosine 5'-phosphoselenate + diphosphate (EC 2.7.7.4; RXN-12720)
   enzyme: sulfate adenylyltransferase, encoded by sat (SYNPCC7942_0295)
- UDP-N-acetyl-α-D-muramoyl-L-alanyl-γ-D-glutamyl-meso-2,6-diaminopimeloyl-D-alanyl-D-alanine + trans,octacis-decaprenyl phosphate <=> decaprenyl-diphospho-N-acetylmuramoyl-pentapeptide + UMP (EC 2.7.8; RXN-11028)
   enzyme: phospho-N-acetylmuramoyl-pentapeptide- transferase, encoded by mraY (SYNPCC7942_0152); located in inner membrane
- ATP + IDP <=> ITP + ADP (EC 2.7.4.6; RXN-14120)
   enzyme: Nucleoside-diphosphate kinase, encoded by ndk (SYNPCC7942_2497); located in cytosol
- di-trans,octa-cis-undecaprenol + ATP <=> H+ + di-trans,octa-cis-undecaprenyl phosphate + ADP (EC 2.7.1.66; UNDECAPRENOL-KINASE-RXN)
   enzyme: undecaprenol kinase, encoded by uppP (SYNPCC7942_1967); located in inner membrane
- ATP + 4-methyl-5-(β-hydroxyethyl)thiazole => H+ + ADP + 4-methyl-5-(2-phosphonooxyethyl)thiazole (EC 2.7.1.50; THIAZOLSYN3-RXN)
   enzyme: hydroxyethylthiazole kinase, encoded by thiE (SYNPCC7942_1057); evidence: computational, PMID 15189570
- UDP-N-acetyl-α-D-muramoyl-L-alanyl-γ-D-glutamyl-L-lysyl-D-alanine + di-trans,octa-cis-undecaprenyl phosphate <=> undecaprenyl-diphospho-N-acetylmuramoyl-L-alanyl-γ-D-glutamyl-L-lysyl- D-alanine + UMP (EC 2.7.8.13; RXN-11347)
   enzyme: phospho-N-acetylmuramoyl-pentapeptide- transferase, encoded by mraY (SYNPCC7942_0152); located in inner membrane
- H+ + α-D-mannose 1-phosphate + GDP <=> GDP-α-D-mannose + phosphate (EC 2.7.7.22; MANNPGUANYLTRANGDP-RXN)
   enzyme: Mannose-1-phosphate guanylyltransferase/mannose-6-phosphate isomerase, encoded by manC (SYNPCC7942_1608)
- a ribonucleic acid + phosphate <=> a ribonucleic acid + a nucleoside diphosphate (EC 2.7.7.56; TRNA-NUCLEOTIDYLTRANSFERASE-RXN)
   enzyme: ribonuclease PH, encoded by rph (SYNPCC7942_1073)
- a CDP-diacylglycerol + sn-glycerol 3-phosphate <=> CMP + a phosphatidylglycerophosphate + H+ (EC 2.7.8.5; PHOSPHAGLYPSYN-RXN)
   enzyme: CDP-diacylglycerol--glycerol-3-phosphate 3-phosphatidyltransferase, encoded by PgsA (SYNPCC7942_1825); located in membrane
- a single-stranded RNA + phosphate <=> a single-stranded RNA + a nucleoside diphosphate (EC 2.7.7.8; 2.7.7.8-RXN)
   enzyme: Polyribonucleotide nucleotidyltransferase, encoded by pnp (SYNPCC7942_2440); located in cytosol
- an [amino-group carrier protein]-C-terminal-γ-(L-glutamyl)-L-glutamate + ATP <=> an [amino-group carrier protein]-C-terminal-γ-(5-phospho-L-glutamyl)-L-glutamate + ADP (EC 2.7.2.8; RXN-15005)
   enzyme: acetylglutamate kinase, encoded by argB (SYNPCC7942_1496); located in cytosol
- ATP + dIDP <=> ADP + dITP (EC 2.7.4.6; RXN-14228)
   enzyme: Nucleoside-diphosphate kinase, encoded by ndk (SYNPCC7942_2497); located in cytosol
- UDP-N-acetyl-α-D-muramoyl-L-alanyl-γ-D-glutamyl-L-lysyl-D-alanyl-D-alanine + di-trans,octa-cis-undecaprenyl phosphate <=> undecaprenyl-diphospho-N-acetylmuramoyl-L-alanyl-γ-D-glutamyl-L-lysyl- D-alanyl-D-alanine + UMP (EC 2.7.8.13; RXN-8975)
   enzyme: phospho-N-acetylmuramoyl-pentapeptide- transferase, encoded by mraY (SYNPCC7942_0152); located in inner membrane
- ATP + a 1,2-diacyl-sn-glycerol <=> H+ + a phosphatidate + ADP (EC 2.7.1.107; DIACYLGLYKIN-RXN)
   enzyme: Diacylglycerol kinase, encoded by dgkA (SYNPCC7942_0401); located in membrane
- CTP + a 1,2-diacyl-sn-glycerol <=> CDP + a phosphatidate + H+ (EC 2.7.1.174; RXN-12959)
   enzyme: Diacylglycerol kinase, encoded by dgkA (SYNPCC7942_0401); located in membrane
- a phosphorylase b + 2 ATP <=> a phosphorylase a + 2 ADP (EC 2.7.11.19; 2.7.11.19-RXN)
   enzyme: phosphorylase kinase, encoded by SYNPCC7942_1650
- β-D-fructofuranose 6-phosphate + diphosphate <=> H+ + phosphate + fructose 1,6-bisphosphate (EC 2.7.1.90; 2.7.1.90-RXN)
   enzyme: 6-phosphofructokinase, encoded by pfkA (SYNPCC7942_0592); located in cytosol
- 2-oleoylglycerol + CTP <=> 1-oleyl-2-lyso-phosphatidate + CDP + H+ (EC 2.7.1.174; RXN-15091)
   enzyme: Diacylglycerol kinase, encoded by dgkA (SYNPCC7942_0401); located in membrane
- pyruvate + GTP <=> phosphoenolpyruvate + GDP + H+ (EC 2.7.1.40; RXN-14117)
   enzyme: pyruvate kinase, encoded by pyk (SYNPCC7942_0098)
- a [protein]-(L-serine/L-threonine) + ATP <=> a [protein] (L-serine/L-threonine) phosphate + ADP + H+ (EC 2.7.11.21, 2.7.11.22, 2.7.11.13, 2.7.11.1, 2.7.11.17, 2.7.11.12; PROTEIN-KINASE-RXN)
   enzyme: serine/threonine protein kinase, encoded by SYNPCC7942_1111, SYNPCC7942_0780; located in membrane
   enzyme: protein kinase C inhibitor, encoded by SYNPCC7942_1390
   enzyme: serine/threonine protein kinase, encoded by spkA (SYNPCC7942_0600), SYNPCC7942_1121, SYNPCC7942_1294
- a single stranded DNA <=> a short RNA segment (EC 2.7.7; RXN0-5021)
   enzyme: DNA primase, encoded by dnaG (SYNPCC7942_1292)
- 2 GTP <=> cyclic di-3',5'-guanylate + 2 diphosphate (EC 2.7.7.65; RXN0-5359)
   enzyme: diguanylate cyclase, encoded by SYNPCC7942_2535, SYNPCC7942_1716, SYNPCC7942_0490, SYNPCC7942_1811, SYNPCC7942_2519, SYNPCC7942_1298, SYNPCC7942_1382; located in membrane
   enzyme: diguanylate cyclase, encoded by SYNPCC7942_0188, SYNPCC7942_1158, SYNPCC7942_1643, SYNPCC7942_2096, SYNPCC7942_2534, SYNPCC7942_1859, SYNPCC7942_0816, SYNPCC7942_2192
- ATP + an mRNA <=> diphosphate + an mRNA (EC 2.7.7.19; POLYNUCLEOTIDE-ADENYLYLTRANSFERASE-RXN)
   enzyme: polyA polymerase, encoded by pcnB (SYNPCC7942_0791)
- D-glycero-D-manno-heptose 7-phosphate + ATP <=> H+ + D-glycero-β-D-manno-heptose 1,7-bisphosphate + ADP (EC 2.7.1.167; RXN0-4341)
   enzyme: cytidylyltransferase, encoded by SYNPCC7942_1884
- ATP + acetate <=> ADP + acetyl phosphate (EC 2.7.2.1; ACETATEKIN-RXN)
   enzyme: acetate kinase, encoded by ackA (SYNPCC7942_2079); located in cytosol
- β-D-fructofuranose + ATP <=> H+ + β-D-fructofuranose 6-phosphate + ADP (EC 2.7.1.4; FRUCTOKINASE-RXN)
   enzyme: fructokinase, encoded by scrK (SYNPCC7942_0116)
- a 2'-deoxyribonucleoside 5'-triphosphate + a deoxyribonucleic acid <=> diphosphate + a deoxyribonucleic acid (EC 2.7.7.7; DNA-DIRECTED-DNA-POLYMERASE-RXN)
   enzyme: DNA polymerase, encoded by umuC (SYNPCC7942_1550) + umuD (SYNPCC7942_1549), dnaN (SYNPCC7942_0001) + dnaX (SYNPCC7942_0912) + holB (SYNPCC7942_0094) + holA (SYNPCC7942_0405) + dnaE-C (SYNPCC7942_0570) + dnaE-N (SYNPCC7942_2199) + dnaQ (SYNPCC7942_0251)
   enzyme: DNA polymerase, encoded by polA (SYNPCC7942_0194); activated by Mg2+ (allosteric); evidence: experimental, PMID 2123541
- ATP + propanoate <=> ADP + propanoyl phosphate (EC 2.7.2.15; PROPKIN-RXN)
   enzyme: acetate kinase, encoded by ackA (SYNPCC7942_2079); located in cytosol
- H+ + α-D-glucopyranose 1-phosphate + CTP <=> CDP-α-D-glucose + diphosphate (EC 2.7.7.33; 2.7.7.33-RXN)
   enzyme: glucose-1-phosphate cytidylyltransferase, encoded by rfbF (SYNPCC7942_0062)
- ATP + a [protein]-L-histidine => ADP + a [protein]-N-phospho-L-histidine + H+ (EC 2.7.13.3; 2.7.13.3-RXN)
   enzyme: histidine kinase, encoded by SYNPCC7942_1872; located in membrane
   enzyme: SasA histidine kinase, encoded by sasA (SYNPCC7942_2114); evidence: experimental, PMID 16882723
   enzyme: histidine kinase, encoded by SYNPCC7942_2242, SYNPCC7942_0453
   enzyme: NblS histidine kinase, encoded by nblS (SYNPCC7942_0924)
- 2-amino-6-[1-hydroxyethyl]-7-methyl-7,8-dihydropterin + ATP <=> [1-(2-amino-7-methyl-4-oxo-7,8-dihydro-3H-pteridin-6-yl)]ethyl diphosphate + AMP + H+ (EC 2.7.6.3; RXN-15733)
   enzyme: 2-amino-4-hydroxy-6- hydroxymethyldihydropteridine pyrophosphokinase, encoded by folK (SYNPCC7942_2272)
- H+ + ATP + ADP <=> phosphate + 5',5'''-diadenosine tetraphosphate (EC 2.7.7.53; ATP-ADENYLYLTRANSFERASE-RXN)
   enzyme: ATP adenylyltransferase, encoded by apa1 (SYNPCC7942_1188), apa2 (SYNPCC7942_1600)
- a nucleoside diphosphate + ATP <=> a nucleoside triphosphate + ADP (EC 2.7.4.6; NUCLEOSIDE-DIP-KIN-RXN)
   enzyme: Nucleoside-diphosphate kinase, encoded by ndk (SYNPCC7942_2497); located in cytosol
- a D-hexose + ATP <=> D-hexose 6-phosphate + ADP + H+ (EC 2.7.1.1; HEXOKINASE-RXN)
   enzyme: glucokinase, encoded by glk (SYNPCC7942_0221); located in cytosol
- CTP + a 2,3,4-saturated 1,2-diacyl-sn-glycerol 3-phosphate + H+ => diphosphate + a CDP-2,3,4-saturated-diacylglycerol (EC 2.7.7.41; RXN0-5515)
   enzyme: phosphatidate cytidylyltransferase, encoded by cdsA (SYNPCC7942_0394); located in membrane
- ATP + long chain polyphosphate <=> ADP + long chain polyphosphate (EC 2.7.4.1; POLYPHOSPHATE-KINASE-RXN)
   enzyme: Polyphosphate kinase, encoded by ppk (SYNPCC7942_1566)
- H+ + D-glycero-β-D-manno-heptose 1-phosphate + ATP <=> ADP-D-glycero-β-D-manno-heptose + diphosphate (EC 2.7.7.70; RXN0-4342)
   enzyme: cytidylyltransferase, encoded by SYNPCC7942_1884
- pyruvate + dGTP <=> phosphoenolpyruvate + dGDP + H+ (EC 2.7.1.40; RXN-14207)
   enzyme: pyruvate kinase, encoded by pyk (SYNPCC7942_0098)
